TTI2 (Homo sapiens): relations recorded in Comparative Toxicogenomics Database

TTI2 is affected by Lactic Acid [PMID 30851411]; benzo[a]pyrene [PMID 27901495]; benzo[a]pyrene diol epoxide I [PMID 20382639]; bisphenol A [PMID 31601247, 33376534]; doxorubicin [PMID 29803840]; fulvestrant [PMID 31601247]; sodium arsenite [PMID 29319823]; valproic acid [PMID 29154799].